Curated chemical-gene interactions, Comparative Toxicogenomics Database
Organism: Mus musculus

The compound results in decreased expression of mRNA:
- Trpv1, Trpv3, Trpv4 (PMID 21726418)

Effects on cell and tissue processes:
- the compound inhibits the reaction [Glutamic Acid results in increased ferroptosis], in Hippocampus, Neurons, Cell Line (PMID 31104297)

Compound: cannabichromene (MeSH C010695)
